SARS coronavirus envelope small membrane protein
KEGG ortholog K24151
Symbol: E

[Pathways]
Viral genome structure (map03230)
Virion - Coronavirus (map03262)
Coronavirus disease - COVID-19 (map05171)

[Functional classification]
KEGG Orthology (KO) > Brite Hierarchies > Viral protein families > Viral proteins
Viral proteins > +ssRNA viruses > Coronavirus

[References]
Rota PA et al. Characterization of a novel coronavirus associated with severe acute respiratory syndrome. Science 300:1394-9 (2003) doi:10.1126/science.1085952
Nieto-Torres JL et al. Severe acute respiratory syndrome coronavirus envelope protein ion channel activity promotes virus fitness and pathogenesis. PLoS Pathog 10:e1004077 (2014) doi:10.1371/journal.ppat.1004077
Nieto-Torres JL et al. Severe acute respiratory syndrome coronavirus E protein transports calcium ions and activates the NLRP3 inflammasome. Virology 485:330-9 (2015) doi:10.1016/j.virol.2015.08.010
